Pathway figure: Metabolic pathway of dissimilatory sulfate reduction showing the active uptake of SO42- by a membrane-bound sulfate transporter, the four steps in the reduction pathway, and the passive release of H2S (see text)
Paper: The Biogeochemical Sulfur Cycle of Marine Sediments. Bo Barker Jørgensen, et al. Front Microbiol. 2019;10:849. PMC6492693, F4

Caption: Metabolic pathway of dissimilatory sulfate reduction showing the active uptake of SO42- by a membrane-bound sulfate transporter, the four steps in the reduction pathway, and the passive release of H2S (see text). Abbreviations: Sat, ATP sulfurylase; APS, adenosine-5′-phosphosulfate; Apr, adenylyl-sulfate reductase; Dsr, dissimilatory (bi)sulfite reductase; ETC, membrane-bound electron transfer complex. Sulfur is green while electron transfers to sulfur are indicated in red. After and .
